Reaction: alpha-D-Mannose 1-phosphate + D-Mannose <-> Phosphate + Mannobiose (SABIO-RK)
MetaNetX Reaction: MNXR172130

Also curated for: Bacteroides thetaiotaomicron EC 2.4.1.320 1,4-?-mannosyl-N-acetylglucosamine phosphorylase (PMID 23943617).